LAG13, ceramide synthase LAG1 (Arabidopsis thaliana)
====================================================

Lipid-related gene in the LIPID MAPS Proteome Database (LMP010525). Gene ID 837919. UniProt Q6NQI8.

Synonyms: F13B4.7; F13B4_7; LAG1 longevity assurance homolog 3; LAG13
Alternate names: ceramide synthase LAG1
Function: Mediates resistance to sphinganine-analog mycotoxins (SAMs) by restoring the sphingolipid biosynthesis. Could salvage the transport of GPI-anchored proteins from the endoplasmic reticulum to the Golgi apparatus in ceramides-depleted cells after SAM exposure (By similarity). {ECO:0000250}.
Similarity: Contains 1 TLC (TRAM/LAG1/CLN8) domain. {ECO:0000255 PROSITE-ProRule:PRU00205}.
Subcellular Location: Endoplasmic reticulum membrane {ECO:0000250}; Multi-pass membrane protein {ECO:0000250}.
Reactome pathways: Metabolism; Metabolism of lipids and lipoproteins; Sphingolipid de novo biosynthesis; Sphingolipid metabolism
GO function: sphingosine N-acyltransferase activity (IGI)
GO process: very long-chain fatty acid biosynthetic process (IGI)
GO component: endoplasmic reticulum (IDA); integral component of membrane (IEA)
Domains: Longevity assurance, LAG1/LAC1; TRAM/LAG1/CLN8 homology domain